Pathway figure: Microglia: A Double-Edged Sword in Intracerebral Hemorrhage From Basic Mechanisms to Clinical Research
Paper: Microglia: A Double-Edged Sword in Intracerebral Hemorrhage From Basic Mechanisms to Clinical Research. Jiachen Liu, et al. Front Immunol. 2021;12:675660. PMC8135095, F1
Automatic matches of the figure's words to Homo sapiens gene names (unchecked): STAT1, TLR2, TLR4, IFNG, STAT6

Caption: The induction of microglial polarization by several transcription factors. Activation of high mobility histone 1 (HMG1) and Toll-like receptor (TLR) 2 or TLR4 promotes the pro-inflammatory phenotypic polarization of microglia. Interferon-gamma (IFN-γ) promotes the pro-inflammatory phenotypic polarization of microglia through the signaling sensors signal transducer and activator of transcription (STAT) 1 and Janus kinase (JAK). This series of processes involves the nuclear factor kappa B (NF-κB) signaling pathway. On the other hand, STAT6 accumulates under the action of IL-4 and is responsible for the transcription of M2 phenotype-related genes. The sphingosine-1-phosphate (S1P) receptor signaling pathway downregulates the expression of pro-inflammatory cytokines and enhances anti-inflammatory responses following intracerebral hemorrhage.
